MNXR162948: UDP-glucose:tetrahydrobiopterin glucosyltransferase

Reaction: 1-O-(L-erythro-biopterin-2-yl)-a-glucose + UDP = UDP-alpha-D-glucose + 5,6,7,8-tetrahydrobiopterin
Not balanced or not checked.
Compounds:
- 1-O-(L-erythro-biopterin-2-yl)-a-glucose (MNXM1093078; biggM:gthbpt)
- UDP (MNXM1102128; chebi:58223), C9H11N2O12P2, charge -3, SMILES O=C1C=CN([C@@H]2O[C@H](COP(=O)([O-])OP(=O)([O-])[O-])[C@@H](O)[C@H]2O)C(=O)N1
- UDP-alpha-D-glucose (MNXM1364019; chebi:58885), C15H22N2O17P2, charge -2, SMILES O=C1C=CN([C@@H]2O[C@H](COP(=O)([O-])OP(=O)([O-])O[C@H]3O[C@H](CO)[C@@H](O)[C@H](O)[C@H]3O)[C@@H](O)[C@H]2O)C(=O)N1
- 5,6,7,8-tetrahydrobiopterin (MNXM1364258; chebi:15372), C9H15N5O3, charge 0, SMILES CC(O)C(O)C1CNC2=C(N1)C(=O)NC(N)=N2

The same reaction in each source database:
- BiGG THBTGT (UDP-glucose:tetrahydrobiopterin glucosyltransferase): H+ + UDP C9H11N2O12P2 + 1-O-(L-erythro-biopterin-2-yl)-a-glucose = UDPglucose + Tetrahydrobiopterin
